Officinalisnin I
KEGG compound C08904

## Properties
  Formula: C45H76O19
  Exact mass: 920.4981
  Mol weight: 921.07

## Classification
  Phytochemical compounds > Terpenoids > Steroids > Furostan
  Glycosides > O-glycosides > Saponins > Steroid

## Cross-references
  CAS: 57944-18-0
  PubChem: 11096
  KNApSAcK: C00003582
  NIKKAJI: J2.767.298A
